Eef2k (eukaryotic elongation factor-2 kinase)
Mus musculus, PhosphoSitePlus kinase-substrate dataset

Notation: residue and position, then seven residues on each side, with modifiable residues in lower case

Substrates (1):
- Eef2 (eukaryotic translation elongation factor 2): T57 RAGEtRFtDtRKDEQ in GTP_EFTU (in vivo, human kinase)
